Pharmacological targets in the nitric oxide (NO)-soluble guanylate cyclase (sGC) signaling pathway in pulmonary hypertension
Soluble Guanylate Cyclase as an Emerging Therapeutic Target in Cardiopulmonary Disease. Johannes-Peter Stasch, et al. Circulation. ;123(20):2263-2273. PMC3103045, Figure 2

Pharmacological targets in the nitric oxide (NO)-soluble guanylate cyclase (sGC) signaling pathway in pulmonary hypertension. Pulmonary hypertension is associated with reduced levels of endogenous NO, as a result of decreased bioavailability of L-arginine due to increased activity of arginase, downregulation or uncoupling of the endothelial NO synthase (eNOS), inactivation of NO by superoxide anion, or increased plasma concentrations of the endogenous eNOS inhibitor asymmetric dimethylarginine (ADMA). Although the total sGC expression is increased (due to a marked increase in the expression of the heme-free form of sGC), alteration of the redox state of sGC through oxidative stress may lead to reduced levels of the NO-sensitive form of sGC. Phosphodiesterase (PDE) 5 inhibitors increase intracellular levels of cyclic guanosine monophosphate (cGMP) by reducing its hydrolysis, and therefore depend on sufficient upstream NO-cGMP signaling. By contrast, sGC stimulators increase cGMP production rather than preventing its degradation, and their downstream effects are not limited by low NO levels. PKG, protein kinase G.
